Fatty acid beta-oxidation in Idiomarina loihiensis (strain ATCC BAA-735 / DSM 15497 / L2-TR)

Class: Lipid metabolism

Member: 3-ketoacyl-CoA thiolase, gene fadA (IL0010), UniProt Q5QXH8, EC 2.3.1.16
  an acyl-CoA + acetyl-CoA = a 3-oxoacyl-CoA + CoA [RHEA:21564]
  Location: Cytoplasm
  Function: Catalyzes the final step of fatty acid oxidation in which acetyl-CoA is released and the CoA ester of a fatty acid two carbons shorter is formed.
  Evidence for the pathway: by sequence model
Member: Fatty acid oxidation complex subunit alpha, gene fadB (IL0011), UniProt Q5QXH7, EC 4.2.1.17, 5.1.2.3, 5.3.3.8, 1.1.1.35
  a (3S)-3-hydroxyacyl-CoA + NAD(+) = a 3-oxoacyl-CoA + NADH + H(+) [RHEA:22432]
  a (3S)-3-hydroxyacyl-CoA = a (2E)-enoyl-CoA + H2O [RHEA:16105]
  a 4-saturated-(3S)-3-hydroxyacyl-CoA = a (3E)-enoyl-CoA + H2O [RHEA:20724]
  (3S)-3-hydroxybutanoyl-CoA = (3R)-3-hydroxybutanoyl-CoA [RHEA:21760]
  a (3Z)-enoyl-CoA = a 4-saturated (2E)-enoyl-CoA [RHEA:45900]
  a (3E)-enoyl-CoA = a 4-saturated (2E)-enoyl-CoA [RHEA:45228]
  Function: Involved in the aerobic and anaerobic degradation of long-chain fatty acids via beta-oxidation cycle. Catalyzes the formation of 3-oxoacyl-CoA from enoyl-CoA via L-3-hydroxyacyl-CoA. It can also use D-3-hydroxyacyl-CoA and cis-3-enoyl-CoA as substrate.
  Evidence for the pathway: by sequence model
Member: 3-ketoacyl-CoA thiolase, gene fadI (IL0994), UniProt Q5QXN5, EC 2.3.1.16
  an acyl-CoA + acetyl-CoA = a 3-oxoacyl-CoA + CoA [RHEA:21564]
  Location: Cytoplasm
  Function: Catalyzes the final step of fatty acid oxidation in which acetyl-CoA is released and the CoA ester of a fatty acid two carbons shorter is formed.
  Evidence for the pathway: by sequence model
Member: Fatty acid oxidation complex subunit alpha, gene fadJ (IL0993), UniProt Q5QXM1, EC 4.2.1.17, 5.1.2.3, 1.1.1.35
  a (3S)-3-hydroxyacyl-CoA = a (2E)-enoyl-CoA + H2O [RHEA:16105]
  a 4-saturated-(3S)-3-hydroxyacyl-CoA = a (3E)-enoyl-CoA + H2O [RHEA:20724]
  a (3S)-3-hydroxyacyl-CoA + NAD(+) = a 3-oxoacyl-CoA + NADH + H(+) [RHEA:22432]
  (3S)-3-hydroxybutanoyl-CoA = (3R)-3-hydroxybutanoyl-CoA [RHEA:21760]
  Location: Cytoplasm
  Function: Catalyzes the formation of a hydroxyacyl-CoA by addition of water on enoyl-CoA. Also exhibits 3-hydroxyacyl-CoA epimerase and 3-hydroxyacyl-CoA dehydrogenase activities.
  Evidence for the pathway: by sequence model
